MNXR135484: cellobiose dehydrogenase (acceptor)

Reaction: H2O2 (MNXM732620) = O2 (MNXM735438)
Not balanced or not checked.
EC numbers: 1.1.99.18 (cellobiose dehydrogenase (acceptor))

The same reaction in each source database:
- ModelSEED rxn07085: O2 + 2 H+ = H2O2
